mGluR4-positive allosteric modulation as potential treatment for Parkinson’s disease
mGluR4-positive allosteric modulation as potential treatment for Parkinson’s disease. Corey R Hopkins, et al. Future Med Chem. ;1(3):501-513. PMC2790174, F2

Excitatory (glutamatergic) projections are shown by light arrows and inhibitory (GABAergic) projections are shown by dark arrows. (A) In the normal BG circuit, direct (striatum to GPi/SNr) and indirect (striatum to GPe) projections to the output nuclei are balanced by striatal dopaminergic tone. D1 receptor-containing neurons stimulate transmission through the direct pathway and D2 receptor-containing neurons inhibit transmission through the indirect pathway. These circuits converge at the GPi/SNr with a balance of inhibitory (via direct pathway) and excitatory (via indirect pathway) inputs to properly regulate inhibitory output to the thalamus. mGluR4 (circle) is localized at the synapse between the striatum and GPe (striatopallidal synapse) as well as synapses between the STN and SNc. (B) In the Parkinson’s BG circuit, the loss of striatal dopamine produces an imbalance in the direct and indirect pathways leading to too much inhibitory tone from the output nuclei. mGluR4-mediated decreases in GABA (striatopallidal synapse) and glutamate (STN–SNc synapse) release are hypothesized to restore balance to the output nuclei and possibly prevent further degeneration of SNc neurons via excitotoxic mechanisms. GPe: External segment of the globus pallidus; GPi: Internal segment of the globus pallidus; SNc: substantia nigra pars compacta; SNr: substantia nigra pars reticulata; STN: subthalamic nucleus.Modified from [,].

Candidate Homo sapiens genes, from OCR of the figure and alias matching: GRM4, EEF1A2, GYPE, GPI
